6-methylpretetramide 4-monooxygenase
KEGG ortholog K14253
Symbol: oxyE
EC: 1.14.13.232

Reactions catalysed
  6-Methylpretetramide + NADPH + Oxygen + H+ <=> 4-Hydroxy-6-methylpretetramide + NADP+ + H2O (R05463)

Pathways
  Tetracycline biosynthesis (map00253)
  Biosynthesis of type II polyketide products (map01057)
  Metabolic pathways (map01100)
  Biosynthesis of secondary metabolites (map01110)

Modules
  Tetracycline/oxytetracycline biosynthesis, pretetramide => tetracycline/oxytetracycline (M00780)
  Chlortetracycline biosynthesis, pretetramide => chlortetracycline (M00823)

Functional classification
  KEGG Orthology (KO) > Brite Hierarchies > Protein families: metabolism > Polyketide biosynthesis proteins
  Enzymes > 1. Oxidoreductases > 1.14  Acting on paired donors, with incorporation or reduction of molecular oxygen > 1.14.13  With NADH or NADPH as one donor, and incorporation of one atom of oxygen into the other donor > 1.14.13.232  6-methylpretetramide 4-monooxygenase
  Polyketide biosynthesis proteins > Polyketide tailoring proteins > Oxygenase

Cross-references
  COG: COG0654

References
  Zhang W et al. Engineered biosynthesis of a novel amidated polyketide, using the malonamyl-specific initiation module from the oxytetracycline polyketide synthase. Appl Environ Microbiol 72:2573-80 (2006) doi:10.1128/AEM.72.4.2573-2580.2006
  Wang P et al. Identification of OxyE as an ancillary oxygenase during tetracycline biosynthesis. Chembiochem 10:1544-50 (2009) doi:10.1002/cbic.200900122
